plxnb1b (ZFIN:ZDB-GENE-090812-4)
GO-CAM causal activity model. Organism: Danio rerio.

Annotated activities:
- plxnb1b acts causally upstream of or within axon extension [mutant phenotype: PMID 19059233]